Organism: Shigella flexneri

Sub-pathway: L-histidine from 5-phospho-alpha-D-ribose 1-diphosphate
Step 1 of 9: ATP phosphoribosyltransferase, gene hisG (SF2081), UniProt Q83KJ7, EC 2.4.2.17
  1-(5-phospho-beta-D-ribosyl)-ATP + diphosphate = 5-phospho-alpha-D-ribose 1-diphosphate + ATP [RHEA:18473]
  Cofactors: Mg(2+)
  Regulation: Feedback inhibited by histidine.
  Location: Cytoplasm
  Function: Catalyzes the condensation of ATP and 5-phosphoribose 1-diphosphate to form N'-(5'-phosphoribosyl)-ATP (PR-ATP). Has a crucial role in the pathway because the rate of histidine biosynthesis seems to be controlled primarily by regulation of HisG enzymatic activity.
  Evidence for the pathway: by sequence model
Step 2 of 9: Histidine biosynthesis bifunctional protein HisIE, gene hisI (SF2088), UniProt P37793, EC 3.5.4.19, 3.6.1.31
  1-(5-phospho-beta-D-ribosyl)-ATP + H2O = 1-(5-phospho-beta-D-ribosyl)-5'-AMP + diphosphate + H(+) [RHEA:22828]
  1-(5-phospho-beta-D-ribosyl)-5'-AMP + H2O = 1-(5-phospho-beta-D-ribosyl)-5-[(5-phospho-beta-D-ribosylamino)methylideneamino]imidazole-4-carboxamide [RHEA:20049]
  Location: Cytoplasm
Step 3 of 9: Histidine biosynthesis bifunctional protein HisIE, gene hisI (SF2088), UniProt P37793, EC 3.5.4.19, 3.6.1.31
  1-(5-phospho-beta-D-ribosyl)-ATP + H2O = 1-(5-phospho-beta-D-ribosyl)-5'-AMP + diphosphate + H(+) [RHEA:22828]
  1-(5-phospho-beta-D-ribosyl)-5'-AMP + H2O = 1-(5-phospho-beta-D-ribosyl)-5-[(5-phospho-beta-D-ribosylamino)methylideneamino]imidazole-4-carboxamide [RHEA:20049]
  Location: Cytoplasm
Step 4 of 9: 1-(5-phosphoribosyl)-5-[(5-phosphoribosylamino)methylideneamino] imidazole-4-carboxamide isomerase, gene hisA (SF2086), UniProt Q83R04, EC 5.3.1.16
  1-(5-phospho-beta-D-ribosyl)-5-[(5-phospho-beta-D-ribosylamino)methylideneamino]imidazole-4-carboxamide = 5-[(5-phospho-1-deoxy-D-ribulos-1-ylimino)methylamino]-1-(5-phospho-beta-D-ribosyl)imidazole-4-carboxamide [RHEA:15469]
  Location: Cytoplasm
  Evidence for the pathway: by sequence model
Step 5 of 9: Imidazole glycerol phosphate synthase subunit HisF, gene hisF (SF2087), UniProt Q83R03, EC 4.3.2.10
  5-[(5-phospho-1-deoxy-D-ribulos-1-ylimino)methylamino]-1-(5-phospho-beta-D-ribosyl)imidazole-4-carboxamide + L-glutamine = D-erythro-1-(imidazol-4-yl)glycerol 3-phosphate + 5-amino-1-(5-phospho-beta-D-ribosyl)imidazole-4-carboxamide + L-glutamate + H(+) [RHEA:24793]
  Location: Cytoplasm
  Function: IGPS catalyzes the conversion of PRFAR and glutamine to IGP, AICAR and glutamate. The HisF subunit catalyzes the cyclization activity that produces IGP and AICAR from PRFAR using the ammonia provided by the HisH subunit.
  Evidence for the pathway: by sequence model
Step 5 of 9: Imidazole glycerol phosphate synthase subunit HisH, gene hisH (SF2085), UniProt Q83KJ5, EC 4.3.2.10, 3.5.1.2
  5-[(5-phospho-1-deoxy-D-ribulos-1-ylimino)methylamino]-1-(5-phospho-beta-D-ribosyl)imidazole-4-carboxamide + L-glutamine = D-erythro-1-(imidazol-4-yl)glycerol 3-phosphate + 5-amino-1-(5-phospho-beta-D-ribosyl)imidazole-4-carboxamide + L-glutamate + H(+) [RHEA:24793]
  L-glutamine + H2O = L-glutamate + NH4(+) [RHEA:15889]
  Location: Cytoplasm
  Function: IGPS catalyzes the conversion of PRFAR and glutamine to IGP, AICAR and glutamate. The HisH subunit catalyzes the hydrolysis of glutamine to glutamate and ammonia as part of the synthesis of IGP and AICAR. The resulting ammonia molecule is channeled to the active site of HisF.
  Evidence for the pathway: by sequence model
Step 6 of 9: Histidine biosynthesis bifunctional protein HisB, gene hisB (SF2084), UniProt Q83R05, EC 3.1.3.15, 4.2.1.19
  D-erythro-1-(imidazol-4-yl)glycerol 3-phosphate = 3-(imidazol-4-yl)-2-oxopropyl phosphate + H2O [RHEA:11040]
  L-histidinol phosphate + H2O = L-histidinol + phosphate [RHEA:14465]
  Cofactors: Mg(2+), Zn(2+)
  Location: Cytoplasm
  Evidence for the pathway: by sequence model
Step 7 of 9: Histidinol-phosphate aminotransferase, gene hisC (SF2083), UniProt Q83KJ6, EC 2.6.1.9
  L-histidinol phosphate + 2-oxoglutarate = 3-(imidazol-4-yl)-2-oxopropyl phosphate + L-glutamate [RHEA:23744]
  Cofactors: pyridoxal 5'-phosphate
  Evidence for the pathway: by sequence model
Step 8 of 9: Histidine biosynthesis bifunctional protein HisB, gene hisB (SF2084), UniProt Q83R05, EC 3.1.3.15, 4.2.1.19
  D-erythro-1-(imidazol-4-yl)glycerol 3-phosphate = 3-(imidazol-4-yl)-2-oxopropyl phosphate + H2O [RHEA:11040]
  L-histidinol phosphate + H2O = L-histidinol + phosphate [RHEA:14465]
  Cofactors: Mg(2+), Zn(2+)
  Location: Cytoplasm
  Evidence for the pathway: by sequence model
Step 9 of 9: Histidinol dehydrogenase, gene hisD (SF2082), UniProt P59401, EC 1.1.1.23
  L-histidinol + 2 NAD(+) + H2O = L-histidine + 2 NADH + 3 H(+) [RHEA:20641]
  Cofactors: Zn(2+)
  Evidence for the pathway: by sequence model

Pathway: L-histidine biosynthesis (amino-acid biosynthesis) in Shigella flexneri.
